EC 3.1.1.99: 6-deoxy-6-sulfogluconolactonase

Other names: SGL lactonase
Class: Hydrolases (EC 3.-.-.-) > Acting on ester bonds (EC 3.1.-.-) > Carboxylic ester hydrolases (EC 3.1.1.-)
Reaction catalysed:
- 6-deoxy-6-sulfo-D-glucono-1,5-lactone + H2O = 6-deoxy-6-sulfo-D-gluconate + H(+)
Rhea reactions: 6-deoxy-6-sulfo-D-glucono-1,5-lactone + H2O = 6-deoxy-6-sulfo-D-gluconate + H(+) (RHEA:47908)
Comments:
- The enzyme, characterized from the bacterium Pseudomonas putida SQ1, participates in a sulfoquinovose degradation pathway.
Cofactors recorded on its proteins: a divalent metal cation (1)

Swiss-Prot proteins (1 in 1 organisms):
- Pseudomonas putida (Arthrobacter siderocapsulatus): PpSQ1_00410 (P0DOV6)
